NOTCH1 regulation of endothelial cell calcification
Homo sapiens pathway, WikiPathways WP3413
Classified as: regulatory pathway

Model of NOTCH1 regulation of human endothelial cell calcification.


Proteins on this pathway have targeted assays available via the CPTAC Assay Portal.

How the pathway is wired:
- Flow / Shear stress leads to NOTCH1
- (DLL1, DLL3, DLL4, JAG1, JAG2) leads to NOTCH1
- cell leads to Extracellular Matrix

Members (17): SOX6, NOTCH1, LPAR1, VEGFA, ITGA1, FGFR3, GJA5, SAT1, ALPL, CALU, MGP, PLAT, DLL1, DLL3, DLL4, JAG1, JAG2

Diagram labels: Valve endothelium; Calcification; Interstitial Cell
References:
- White MP et al. (2015) NOTCH1 regulates matrix gla protein and calcificationgene networks in human valve endothelium. J Mol Cell Cardiol. PMID 25871831